The PRD1 Phage P35 Holin (P35 Holin) Family (TC 1.E.5)

Transporter Classification Database family. Class 1: Channels/Pores; subclass 1.E: Holins. Superfamily: Holin Holin III Superfamily. 32 transport systems.

1.E.5.1.1  P35 holin of phage PRD1 (Rydman and Bamford 2003; Ziedaite et al. 2005). This holin is up to 98% identical to the holins of plasmid-dependent tectiviruses (Quinones-Olvera et al. 2024). Cell death can be dependent on holins LrgAB repressed by a novel ArsR family regulator CdsR (Zhang et al. 2024).
Example: P35 protein of Bacteriophage PRD1 (Q3T4L9) [Phage]
Protein: XXXV (Q3T4L9) - Holin - Enterobacteria phage PRD1 (Bacteriophage PRD1) - 3 TMS - Host membrane / Multi-pass membrane protein
PMIDs: 1853567, 15946683, 12813073, 16030234

1.E.5.1.2  Phage holin
Example: Phage holin of of Providencia stuartii [γ-Proteobacteria]
Protein: I0DYZ2 - Phage holin - Providencia stuartii (strain MRSN 2154) - 3 TMS

1.E.5.1.3  Putative holin
Example: Putative holin of Xanthomonas phage vB_XSVEM_DIBBI [γ-Proteobacterial viruses]
Protein: I3PH10 - Holin - Xanthomonas phage vB_XveM_DIBBI - 3 TMS

1.E.5.1.4  Putative holin (106 aas)
Example: Putative holin of Pantoea stewartii [γ-Proteobacteria]
Protein: H3RDR5 - Phage holin - Pantoea stewartii subsp. stewartii DC283 - 3 TMS

1.E.5.1.5  Uncharacterized protein
Example: Uncharacterized protein of Methyloversatilis universalis [β-Proteobacteria]
Protein: F5R8J6 - Putative uncharacterized protein - Methyloversatilis universalis FAM5 - 3 TMS

1.E.5.1.6  putative phage holin pg30
Example: gp30 of Burkholderia phage Bcep43 [β-Proteobacterial viruses]
Protein: Q6UKC1 - Gp30 - Burkholderia phage Bcep43 - 3 TMS

1.E.5.1.7  Uncharacterized protein of 112 aas and 3 TMSs
Example: UP of Parcubacteria group bacterium
Protein: TSC84565.1 - hypothetical protein G01um101417_96 - Parcubacteria group bacterium Gr01-1014_17 - 3 TMS

1.E.5.2.1  Phage-related protein (105 aas)
Example: Phage-related protein of Nitratiruptor sp. strain SB155-2 [ε-Proteobacteria]
Protein: A6Q287 - Phage-related protein - Nitratiruptor sp. (strain SB155-2) - 3 TMS

1.E.5.2.2  Uncharacterized protein
Example: Uncharacterized protein of Vibrio mimicus [γ-Proteobacteria]
Protein: D0H0R9 - Putative uncharacterized protein - Vibrio mimicus MB451 - 3 TMS

1.E.5.2.3  Putative holin
Example: Putative holin of proteobacterial phage [γ-Proteobacterial viruses]
Protein: A8HP16 - Putative uncharacterized protein - Thalassomonas phage BA3 - 3 TMS

1.E.5.2.4  Uncharacterized protein
Example: Uncharacterized protein of Nitrosomonas eutropha [β-Proteobacteria]
Protein: Q0AG33 - Putative uncharacterized protein - Nitrosomonas eutropha (strain C91) - 3 TMS

1.E.5.2.5  Putative holin of 134 aas and 3 TMSs.
Example: Holin of E. coli
Protein: F4SWK5 - Putative holin protein - Escherichia coli M605 - 3 TMS

1.E.5.2.6  Putative holin of 107 aas and 3 TMSs.
Example: Hol of Citrobacter sp. TSA-1
Protein: PAX78874.1 - hypothetical protein CIK43_15090 - Citrobacter sp. TSA-1 - 3 TMS

1.E.5.2.7  Phage holin family protein of 138 aas and 3 TMSs in a 1 + 2 TMS arrangement.
Example: Holin of Marinomonas shanghaiensis
Substrates: protein
Protein: WP_111639978.1 - phage holin family protein - Marinomonas shanghaiensis - 3 TMS

1.E.5.2.8  Holin, HolY of 103 aas and 3 TMSs. It is found in a holin-endolysin cassette in Y. enterocolitica, and has been adapted via evolution to export a large bacterial toxin (Sänger et al. 2023).
Example: HolY of Yersinia enterocolitica
Substrates: protein
Protein: Q2WCV0 - Holin - Yersinia enterocolitica (type O:9) - 3 TMS

1.E.5.2.9  Holin, Stm0015, of 114 aas and 3 TMSs. This holin, together with a peptidoglycan hydrolase, Stm0016, comprises a secretion system (type 10) for an exo-chitinase of 699 aas (Stm0018) (partially homologous to the protein listed under TC# 9.B.29.2.7 (Chi1)).
Example: Holin of Salmonella enterica (subsp. Typhimurium)
Substrates: protein
Protein: Q8ZX12 - Presenilin - Pyrobaculum aerophilum (strain ATCC 51768 / DSM 7523 / JCM 9630 / CIP 104966 / NBRC 100827 / IM2) - 8 TMS

1.E.5.2.10  
Substrates: molecule
Protein: WMT83674.1

1.E.5.2.11  
Substrates: protein polypeptide chain
Protein: WP_288975946.1

1.E.5.3.1  Uncharacterized protein
Example: Uncharacterized protein of Desulfovibrio vulgaris [δ-Proteobacteria]
Protein: B8DS69 - Putative uncharacterized protein - Desulfovibrio vulgaris (strain Miyazaki F / DSM 19637) - 3 TMS

1.E.5.3.2  Putative holin
Example: Putative holin of Aminobacterium colombiense [Synergistetes]
Protein: D5EF91 - Putative uncharacterized protein - Aminobacterium colombiense (strain DSM 12261 / ALA-1) - 2 TMS

1.E.5.3.3  Uncharacterized protein
Example: Uncharacterized protein of Dethiosulfovibrio peptidovorans [Synergistetes]
Protein: D2Z3Q3 - Putative uncharacterized protein - Dethiosulfovibrio peptidovorans DSM 11002 - 3 TMS

1.E.5.3.4  Putative holin
Example: Putative holin of Jonquetella anthopi [Synergistetes]
Protein: C9M6W7 - Putative uncharacterized protein - Jonquetella anthropi E3_33 E1 - 3 TMS

1.E.5.3.5  Putative holin
Example: Putative holin of Pyramidobacter piscolens [Synergistetes]
Protein: D1Y2C7 - Putative uncharacterized protein - Pyramidobacter piscolens W5455 - 3 TMS

1.E.5.4.1  Phage holin family protein of 108 aas and 3 TMSs.
Example: Holin of Rhizobium sp.
Substrates: molecule
Protein: WP_107108791.1 - MULTISPECIES: phage holin family protein - Rhizobium - 3 TMS

1.E.5.4.2  Phage holin family protein of 108 aas and 2 or 3 TMSs.
Example: Holin of Chitinibacter tainanensis
Substrates: molecule
Protein: WP_051258859.1 - phage holin family protein - Chitinibacter tainanensis - 2 TMS

1.E.5.4.3  Phage holin family protein of 111 aas and 3 TMSs.
Example: Holin of Azospirillum oryzae
Substrates: molecule
Protein: WP_143266560.1 - phage holin family protein - Azospirillum oryzae - 3 TMS

1.E.5.4.4  Phage holin family protein of 117 aas and 3 TMSs.
Example: Holin of Elstera litoralis
Substrates: molecule
Protein: WP_045775922.1 - phage holin family protein - Elstera litoralis - 3 TMS

1.E.5.4.5  Putative holin of 117 aas and 3 TMSs.
Example: Holin of Halomonas qiaohouensis
Protein: WP_309717245.1 - hypothetical protein - Halomonas qiaohouensis - 3 TMS

1.E.5.4.6  Uncharacterized putative holin protein of 108 aas and 3 TMSs.
Example: UP of Parvibaculum sp.
Protein: MAM95665.1 - MAG: hypothetical protein CMI61_13720 - Parvibaculum sp. - 3 TMS

1.E.5.4.7  Uncharacterized putative holin of 121 aas and 3 TMSs.
Example: UP of Hoeflea sp.
Substrates: molecule
Protein: WP_290891338.1 - hypothetical protein - Hoeflea sp. - 3 TMS

1.E.5.5.1  Holin of 96 aas with 3 TMSs.
Example: Holin of Serratia phage Serbin
Substrates: ion, protein
Protein: YP_010774382.1 - holin - Serratia phage Serbin - 3 TMS

1.E.5.5.2  Cronobacter phage CSP1 holin of 125 aas and 3 TMSs.
Example: Holin of phage CSP1
Substrates: protein
Protein: ARW59064.1 - putative holin - Cronobacter phage CSP1 - 3 TMS